Pathway of chitin metabolism and starch and sugar metabolism
Harnessing Epigenetic Modifiers Reveals MAPK-Mediated Regulation Mechanisms in Hadal Fungi of Alternaria alternata Under High Hydrostatic Pressure. Qingqing Peng, et al. J Fungi (Basel). 2025 Sep;11(9). PMC12470266, F7

Diagram of the pathway of chitin metabolism and starch and sugar metabolism. (a) the chitin metabolism in D/C group. (b) the starch and sugar metabolism in D/C group. The upregulation was marked in red, the downregulation was marked in green, and both were marked in yellow. The arrow indicates the direction of synthesis
